Organism: Escherichia coli APEC O1
EC: 2.5.1.55
Domains: DAHP_synth_1 (PF00793)

## Associated metabolites
Lipopolysaccharide

## Pathways
3-deoxy-D-manno-octulosonate biosynthesis; Lipopolysaccharide biosynthesis (map00540)

## Gene Ontology
Biological process: keto-3-deoxy-D-manno-octulosonic acid biosynthetic process
Cellular component: cytoplasm
Molecular function: 3-deoxy-8-phosphooctulonate synthase activity

## References
PMID 17293413

Protein: 2-dehydro-3-deoxyphosphooctonate aldolase (gene KDSA, UniProt A1AAE2, HMDBP13828); also called 3-deoxy-D-manno-octulosonic acid 8-phosphate synthase, KDO-8-phosphate synthase, Phospho-2-dehydro-3-deoxyoctonate aldolase, KDO 8-P synthase, KDOPS